TLR3 mutation
KEGG variant 7098v1, Homo sapiens
Type: Loss of function
Gene: TLR3  toll-like receptor 3 precursor

[Variations]
  mutations; OmimVar: 603029

[Networks]
  TLR signaling (nt06517)
  Necroptosis (nt06527)

[Diseases]
  Infection-induced acute encephalopathy (H02536)

[References]
  Zhang SY et al. TLR3 deficiency in patients with herpes simplex encephalitis. Science 317:1522-7 (2007) doi:10.1126/science.1139522
  Sironi M et al. TLR3 Mutations in Adult Patients With Herpes Simplex Virus and Varicella-Zoster Virus Encephalitis. J Infect Dis 215:1430-1434 (2017) doi:10.1093/infdis/jix166
